Organism: Homo sapiens

Receptors in cell-cell communication lists:
F2R (Proteinase-activated receptor 1): listed by CellChatDB v2; KLK signalling; secreted signaling; PMID 35102281
F2RL1 (Proteinase-activated receptor 2): listed by CellChatDB v2; KLK signalling; secreted signaling; PMID 35102281

Ligand: KLK4
Protein name: Kallikrein-4